Organism: Homo sapiens

Regulation collected from pathway and interaction resources:
- AR (Androgen receptor) regulates transcription of [this gene product] [HTRIdb; PMID 20610535]
- FOXP3 (Forkhead box protein P3) regulates transcription of [this gene product] [HTRIdb; PMID 20554955]
- HIF1A (Hypoxia-inducible factor 1-alpha) regulates transcription of [this gene product] [HTRIdb; PMID 19828020]

Intercellular roles and location: intracellular

Target: FKBP14
Identifier: Q9NWM8
Protein name: Peptidyl-prolyl cis-trans isomerase FKBP14